3-octaprenyl-4-hydroxybenzoate carboxy-lyase (ubiD, UniProt A6VE11)

Organism: Pseudomonas paraeruginosa PA7
EC: 4.1.1.98
Copies in the complex: 6

Function:
Catalyzes the decarboxylation of 3-octaprenyl-4-hydroxy benzoate to 2-octaprenylphenol, an intermediate step in ubiquinone biosynthesis.

Reactions catalysed:
3-Octaprenyl-4-hydroxybenzoate + Hydrogen Ion => Carbon dioxide + 2-Octaprenylphenol